Mutation-caused aberrant SNCA to IRE1a-XBP1 signaling pathway
KEGG network element N01034, Homo sapiens
Type: Variant

Definition
SNCA* -| BIP -| ERN1 -> XBP1

Steps
1. SNCA* inhibits BIP (HSPA5).
2. BIP inhibits ERN1.
3. ERN1 activates XBP1.

Variants
- 6622v1 (SNCA*)  SNCA mutation

Genes
- SNCA; synuclein alpha (GeneID 6622)
- HSPA5; heat shock protein family A (Hsp70) member 5 (GeneID 3309)
- ERN1; endoplasmic reticulum to nucleus signaling 1 (GeneID 2081)
- XBP1; X-box binding protein 1 (GeneID 7494)

Network maps
- Unfolded protein response (nt06534)
- Parkinson disease (nt06463)
- Pathways of neurodegeneration (nt06466)

Pathways
- Parkinson disease (hsa05012)

Diseases
- Parkinson disease (H00057)

References
- Mercado G et al. An ERcentric view of Parkinson's disease. Trends Mol Med 19:165-75 (2013) doi:10.1016/j.molmed.2012.12.005
- Mercado G et al. ER stress and Parkinson's disease: Pathological inputs that converge into the secretory pathway. Brain Res 1648:626-632 (2016) doi:10.1016/j.brainres.2016.04.042
- Tsujii S et al. Modulation of endoplasmic reticulum stress in Parkinson's disease. Eur J Pharmacol 765:154-6 (2015) doi:10.1016/j.ejphar.2015.08.033
- Shah A et al. Oxyresveratrol exerts ATF4- and Grp78-mediated neuroprotection against endoplasmic reticulum stress in experimental Parkinson's disease. Nutr Neurosci 1-16 (2019) doi:10.1080/1028415X.2019.1613764
